Reaction: H2O2 + 2 4-dedimethylamino-4-oxo-anhydrotetracycline + 2 chloride = 2 4-dedimethylamine-4-oxo-anhydro-7-Cl-tetracycline + 2 H2O
Not balanced or not checked.
Compounds:
- H2O2 (MNXM732620; chebi:16240), H2O2, charge 0, SMILES [H]OO[H]
- 4-dedimethylamino-4-oxo-anhydrotetracycline (MNXM735056; chebi:132737), C20H14NO8, charge -1, SMILES CC1=C2C=CC=C(O)C2=C(O)C2=C1C[C@H]1C(=O)C([O-])=C(C(N)=O)C(=O)[C@@]1(O)C2=O
- chloride (MNXM735978; chebi:17996), Cl, charge -1, SMILES [Cl-]
- 4-dedimethylamine-4-oxo-anhydro-7-Cl-tetracycline (MNXM735053; chebi:28392), C20H14ClNO8, charge 0, SMILES CC1=C2C[C@H]3C(=O)C(O)=C(C(N)=O)C(=O)[C@@]3(O)C(=O)C2=C(O)C2=C(O)C=CC(Cl)=C12
- H2O (WATER; mnx:WATER), H2O, charge 0, SMILES [H]O[H]

The same reaction in each source database:
- ModelSEED: 2 H2O + 2 4-Dedimethylamine-4-oxo-anhydro-7-Cl-tetracycline = H2O2 + 2 Cl- + 2 4-Dedimethylamino-4-oxo-anhydrotetracycline

Names: 4-keto-anhydrotetracycline:FADH2 oxidoreductase (7-halogenating); R05456
EC numbers: 1.14.14.-
Source identifiers: ModelSEED rxn03756
MetaNetX MNXR134559
